2,4,5-Trichlorophenoxyacetic Acid degradation pathway (EAWAG Biocatalysis/Biodegradation Database)

2,4,5-Trichlorophenoxyacetic acid, more commonly known as 2,4,5-T, is a widely-used herbicide. For example, it is often used as a weed killer for home lawns. It is considered to be less readily biodegradable than the analogous herbicide 2,4-D. The greater resistance to microbial metabolism likely stems from the additional chlorine substituent on the aromatic ring. However, bacteria have been identified that are capable of metabolizing 2,4,5-T (Daubaras et al., 1995).
Organisms known to start this pathway: Burkholderia cepacia AC1100.

Reactions in order from the starting compound:
1. 2,4,5-Trichlorophenoxyacetic acid + O2 + NADH + H+ => 2,4,5-Trichlorophenol + Glyoxylate + H2O + NAD+; catalysed by 2,4,5-trichlorophenoxyacetic acid oxygenase (EC 1.14.13.-); rule bt0023: aromatic-aliphatic Ether to Phenol derivative + Aldehyde; reference: Xun L, Wagnon KB. Appl Environ Microbiol (1995) 61(9): 3499-502.
2. 2,4,5-Trichlorophenol + 2NADH + O2 => 2,5-Dichlorohydroquinone + 2NAD+ + OH- + Cl-; catalysed by chlorophenol 4-monooxygenase (EC 1.14.13.-); rule bt0359: 4-Halophenol derivative to Hydroquinone derivative; reference: Daubaras DL, Hershberger CD, Kitano K, Chakrabarty AM. Appl Environ Microbiol (1995) 61(4): 1279-89.
3. 2,5-Dichlorohydroquinone + 2NADH + O2 => 5-Chloro-1,2,4-trihydroxybenzene + 2NAD+ + OH- + Cl-; catalysed by chlorophenol 4-monooxygenase (EC 1.14.13.-); reference: Daubaras DL, Hershberger CD, Kitano K, Chakrabarty AM. Appl Environ Microbiol (1995) 61(4): 1279-89.
4. 5-Chloro-1,2,4-trihydroxybenzene => 2-Hydroxy-1,4-benzoquinone + Cl- + H+; catalysed by 5-chloro-1,2,4-trihydroxybenzene dechlorinase (EC 4.5.1.-); reference: Zaborina O, Daubaras DL, Zago A, Xun L, Saido K, Klem T, Nikolic D, Chakrabarty AM. J Bacteriol (1998) 180(17): 4667-75.
5. 2-Hydroxy-1,4-benzoquinone + NADH + H+ => 1,2,4-Benzenetriol + NAD+; catalysed by hydroxybenzoquinone reductase (EC 1.6.5.7); rule bt0107: 1,4-Benzoquinone derivative to 1,4-Dihydroxybenzenoid; reference: Zaborina O, Daubaras DL, Zago A, Xun L, Saido K, Klem T, Nikolic D, Chakrabarty AM. J Bacteriol (1998) 180(17): 4667-75.
6. 1,2,4-Benzenetriol + O2 => Maleylacetate; catalysed by hydroxyquinol 1,2-dioxygenase (EC 1.13.11.37); rule bt0254: vic-Dihydroxyaromatic to intradiol ring cleavage; rule bt0044: Enol to Keto; reference: Jain RK, Dreisbach JH, Spain JC. Appl Environ Microbiol (1994) 60(8): 3030-2.
7. Maleylacetate + NAD(P)H + H+ => 3-Oxoadipate + NAD(P)+; catalysed by maleylacetate reductase (EC 1.3.1.32); rule bt0149: Maleylacetate derivative to 3-Oxoadipate derivative; reference: Kaschabek SR, Reineke W. J Bacteriol (1995) 177(2): 320-5.
Shares reactions with the pathways: 2,4-Dichlorophenoxyacetic Acid; Bromoxynil (an/aerobic); Chlorobenzene; Nitrophenol Family (an/aerobic); Pentachlorophenol Family.

Text map:
           2,4,5-Trichlorophenoxyacetic acid
             Burkholderia cepacia AC1100
                          |
                          |
                          | 2,4,5-trichloro-
                          | phenoxyacetic acid
                          | oxygenase
                          |
                          v
                2,4,5-Trichlorophenol + Glyoxylate -----------> Intermediary
                          |                                      Metabolism
                          |                                        (KEGG)
                          |
                          | chlorophenol
                          | 4-monooxygenase
                          |
                          |
                          v
              2,5-Dichlorohydroquinone <------------ from the 1,2,3,4,5,6-Hexachloro-
                          |                                     cyclohexane Pathway
                          |
                          | chlorophenol
                          | 4-monooxygenase
                          |
                          v
           5-Chloro-1,2,4-trihydroxybenzene
                          |
                          |
                          | 5-chloro-1,2,4-trihydroxybenzene dechlorinase
                          |
                          |
                          v
              2-Hydroxy-1,4-benzoquinone
                          |
                          |
                          | hydroxybenzoquinone reductase
                          |
                          |
                          v
                  1,2,4-Benzenetriol <------------ from the Asulam Pathway
                          |
                          |
                          | 1,2,4-benzenetriol dioxygenase
                          |
                          |
                          V
                    Maleylacetate
                          |
                          |
                          | maleylacetate reductase
                          |
                          |
                          v
                     3-Oxoadipate
                          |
                          |
                          |
                          |
                          v
                    Intermediary
                     Metabolism
                       (KEGG)